Decrease, Calcium binding to Troponin C
Key event 1531, AOP-Wiki

Level of organisation: Cellular
Upstream events: Decrease, Calcium currents
Downstream events: Decrease, Cardiac contractility

Part of:
- L-type calcium channel blockade leading to heart failure via decrease in cardiac contractility (AOP 261, as key event)